Organism: Homo sapiens

Receptors in cell-cell communication lists:
1. EPHA2 (Ephrin type-A receptor 2): listed by Cellinker (via LIANA)

Ligand: PTK2
Protein name: Focal adhesion kinase 1